A human gene variant entry

[Variations]
  mutations; OmimVar: 300386

[Networks]
  TNF signaling (nt06516)

[Diseases]
  Immunodeficiency with hyper-IgM (H00086)

This variant is CD40LG mutation.
KEGG variant 959v1, Homo sapiens
Type: Loss of function
Gene: CD40LG  CD40 ligand

[References]
  Hubbard N et al. Targeted gene editing restores regulated CD40L function in X-linked hyper-IgM syndrome. Blood 127:2513-22 (2016) PMID:26903548
